Organism: Mycolicibacterium smegmatis (strain ATCC 700084 / mc(2)155) (Mycobacterium smegmatis)

Sub-pathway: prephenate from chorismate
Step 1 of 1: Secreted chorismate mutase, gene MSMEG_2111, UniProt A0QU81, EC 5.4.99.5
  chorismate => prephenate [RHEA:13897] PMID:17965159
  Location: Secreted
  Function: Catalyzes the Claisen rearrangement of chorismate to prephenate. May play some role in the pathogenicity.
  Evidence for the pathway: curator inference
Step 1 of 1: Intracellular chorismate mutase, gene MSMEG_5536, UniProt A0R3N5, EC 5.4.99.5
  chorismate = prephenate [RHEA:13897] PMID:17965159
  Regulation: The formation of the complex with AroG activates the chorismate mutase activity.
  Location: Cytoplasm
  Function: Catalyzes the Claisen rearrangement of chorismate to prephenate. Probably involved in the aromatic amino acid biosynthesis.
  Evidence for the pathway: by similarity

Pathway: prephenate biosynthesis (metabolic intermediate biosynthesis) in Mycolicibacterium smegmatis (strain ATCC 700084 / mc(2)155) (Mycobacterium smegmatis).
